BRCA1-BARD1 complex
Type: complex
Organism: Homo sapiens
Identifier: SIGNOR-C297
Members: BRCA1, BARD1

Targets:
- BRCA1-BARD1 complex (complex) is a component of BRCA1-A complex (complex). PMID 20656690
- BRCA1-BARD1 complex (complex) is a component of BRCA1-B complex (complex). PMID 25400280
- BRCA1-BARD1 complex (complex) is a component of BRCA1-C complex (complex). PMID 25400280
- BRCA1-BARD1 complex (complex) is a component of BRCC ubiquitin ligase complex (complex). PMID 14636569
- BRCA1-BARD1 complex (complex) up-regulates the activity of BRCA1-BARD1 complex (complex) by ubiquitination. PMID 12485996
- BRCA1-BARD1 complex (complex) up-regulates the activity of FANCD2 by ubiquitination. PMID 12485996
- BRCA1-BARD1 complex (complex) up-regulates the activity of H2AX by ubiquitination. PMID 12485996
- BRCA1-BARD1 complex (complex) up-regulates the activity of H4C1 by ubiquitination. PMID 12485996
- BRCA1-BARD1 complex (complex) destabilizes LARP7 by ubiquitination. PMID 32726637